Curated lipid reactions of one Rattus norvegicus enzyme (SwissLipids):

1. hexadecanoyl-CoA + malonyl-CoA + H+ => CoA + CO2 + 3-oxooctadecanoyl-CoA (RHEA:35316)

This is Elovl6 (Very long chain fatty acid elongase 6, Q920L6), Rattus norvegicus.